Organism: Homo sapiens

Regulation collected from pathway and interaction resources:
NFE2L2 (Nuclear factor erythroid 2-related factor 2) activates [this gene product] [ACSN, NRF2ome, SPIKE; PMID 10441483, 19808663, 12070177, 16485034, 18535259]
NFE2L2 (Nuclear factor erythroid 2-related factor 2) induces transcription of [this gene product] [ExTRI, HOCOMOCO, JASPAR, PAZAR, DoRothEA confidence C; PMID 12657749, 16011481, 23000247, 12070177]
AR (Androgen receptor) regulates transcription of [this gene product] [HTRIdb; PMID 20610535]
FOXP3 (Forkhead box protein P3) regulates transcription of [this gene product] [HTRIdb; PMID 20554955]
JUND (Transcription factor JunD) induces transcription of [this gene product] [HTRI, HTRIdb, DoRothEA confidence D; PMID 10441483]
PARK7 (Parkinson disease protein 7) induces transcription of [this gene product] [GOA; PMID 17015834]
Binding partners, no direction known: GCLC [BioGRID, HINT, IntAct; PMID 9675072, 9841880, 33961781]

Intercellular roles and location: intracellular

Target: GCLM
Identifier: P48507
Protein name: Glutamate--cysteine ligase regulatory subunit